MNXR118654: reaction in the MetaNetX namespace

Reaction: a [ThiI sulfur-carrier protein]-L-cysteine (MNXM12970) + an [L-cysteine desulfurase]-S-sulfanyl-L-cysteine (MNXM146527) = an [L-cysteine desulfurase]-L-cysteine (MNXM146528) + a [ThiI sulfur-carrier protein]-S-sulfanyl-L-cysteine (MNXM147437)
Mass and charge balanced.

The same reaction in each source database:
- MetaCyc RXN-14382: an [L-cysteine desulfurase]-S-sulfanyl-L-cysteine + a [ThiI sulfur-carrier protein]-L-cysteine = an [L-cysteine desulfurase]-L-cysteine + a [ThiI sulfur-carrier protein]-S-sulfanyl-L-cysteine
